EC 2.7.11.21: polo kinase (BRENDA) (part 15 of 15)

Names used (continued):
- polo-like kinase 4; Homo sapiens, Mus musculus, Drosophila melanogaster [Sillibourne 2010, Holland 2010, Holland 2012, Boese 2018]
- polo-like kinase 5; Homo sapiens, Mus musculus [Andrysik 2010]
- polo-like kinase Cdc5; Saccharomyces cerevisiae [Iacovella 2010]
- polo-like kinase PLK-1; Caenorhabditis elegans [Chase 2000a]
- polo-like kinase-1; Homo sapiens, Rattus norvegicus [Cheng 2003, Fan 2003, Liu 2012, Xiao 2016]
- polo-like kinase-2; Homo sapiens [Warnke 2004, Bowers 2013]
- polo-like-kinase 1; Homo sapiens [Uckun 2010]
- Prk; Homo sapiens [Li 1996, Ouyang 1999a]
- protein kinase polo; Drosophila melanogaster [Adams 2000, Llamazares 1991]
- Sak; Mus musculus [Fode 1994]
- serine/threonine-protein kinase PLK; Homo sapiens, Mus musculus [Holtrich 1994, Hamanaka 1994, Golsteyn 1994, Lake 1993, Clay 1993]
- serine/threonine-protein kinase plk-1; Caenorhabditis elegans [Chase 2000a, Ouyang 1999b, Wilson 1994]
- serine/threonine-protein kinase plk-2; Caenorhabditis elegans [Chase 2000b]
- serine/threonine-protein kinase plk-3; Caenorhabditis elegans [Ouyang 1999b]
- serine/threonine-protein kinase plo1; Schizosaccharomyces pombe [Wood 2002, Ohkura 1995]
- serine/threonine-protein kinase SNK; Mus musculus, Rattus norvegicus [Simmons 1992, Kauselmann 1999]
- SMK/PLK-AKIN kinase; Mus musculus [Fode 1994]
- SmPlk1; Schistosoma mansoni [Long 2010]
- TbPLK; Trypanosoma brucei [Li 2010, Yu 2012]
- zPlk1; Danio rerio [Elling 2008a, Elling 2008b, Fucini 2008]

References:
[Adams 2000] Adams, M.D.; Celniker, S.E.; Holt, R.A.; Evans, C.A.; Gocayne, J.D.; et al. The genome sequence of Drosophila melanogaster (2000), Science, 287, 2185-2195.
[Wood 2002] Wood, V.; Gwilliam, R.; Rajandream, M.A.; Lyne, M.; Lyne, R.; et al. The genome sequence of Schizosaccharomyces pombe (2002), Nature, 415, 871-880.
[Li 1996] Li, B.; Ouyang, B.; Pan, H.; Reissmann, P.T.; Slamon, D.J.; Arceci, R.; Lu, L.; Dai, W. Prk, a cytokine-inducible human protein serine/threonine kinase whose expression appears to be down-regulated in lung carcinomas (1996), J. Biol. Chem., 271, 19402-19408.
[Ouyang 1999a] Ouyang, B.; Li, W.; Pan, H.; Meadows, J.; Hoffmann, I.; Dai, W. The physical association and phosphorylation of Cdc25C protein phosphatase by Prk (1999), Oncogene, 18, 6029-6036.
[Chase 2000a] Chase, D.; Serafinas, C.; Ashcroft, N.; Kosinski, M.; Longo, D.; Ferris, D.K.; Golden, A. The polo-like kinase PLK-1 is required for nuclear envelope breakdown and the completion of meiosis in Caenorhabditis elegans (2000), Genesis, 26, 26-41.
[Ouyang 1999b] Ouyang, B.; Wang, Y.; Wei, D. Caenorhabditis elegans contains structural homologs of human prk and plk (1999), DNA Seq., 10, 109-113.
[Wilson 1994] Wilson, R.; Ainscough, R.; Anderson, K.; Baynes, C.; Berks, M.; Bonfield, J.; Burton, J.; Connell, M.; Copsey, T.; Cooper, J.; et al. 2.2 Mb of contiguous nucleotide sequence from chromosome III of C. elegans (1994), Nature, 368, 32-38.
[Ohkura 1995] Ohkura, H.; Hagan, I.M.; Glover, D.M. The conserved Schizosaccharomyces pombe kinase plo1, required to form a bipolar spindle, the actin ring, and septum, can drive septum formation in G1 and G2 cells (1995), Genes Dev., 9, 1059-1073.
[Llamazares 1991] Llamazares, S.; Moreira, A.; Tavares, A.; et al. Polo encodes a protein kinase homolog required for mitosis in Drosophila (1991), Genes Dev., 5, 2153-2165.
[Holtrich 1994] Holtrich, U.; Wolf, G.; Brauninger, A.; Karn, T.; Bohme, B.; Rubsamen-Waigmann, H.; Strebhardt, K. Induction and down-regulation of PLK, a human serine/threonine kinase expressed in proliferating cells and tumors (1994), Proc. Natl. Acad. Sci. USA, 91, 1736-1740.
[Hamanaka 1994] Hamanaka, R.; Maloid, S.; Smith, M.R.; O'Connell, C.D.; Longo, D.L.; Ferris, D.K. Cloning and characterization of human and murine homologues of the Drosophila polo serine-threonine kinase (1994), Cell Growth Differ., 5, 249-257.
[Golsteyn 1994] Golsteyn, R.M.; Schultz, S.J.; Bartek, J.; Ziemiecki, A.; Ried, T.; Nigg, E.A. Cell cycle analysis and chromosomal localization of human Plk1, a putative homologue of the mitotic kinases Drosophila polo and Saccharomyces cerevisiae Cdc5 (1994), J. Cell Sci., 107, 1509-1517.
[Lake 1993] Lake, R.J.; Jelinek, W.R. Cell cycle- and terminal differentiation-associated regulation of the mouse mRNA encoding a conserved mitotic protein kinase (1993), Mol. Cell. Biol., 13, 7793-7801.
[Simmons 1992] Simmons, D.L.; Neel, B.G.; Stevens, R.; Evett, G.; Erikson, R.L. Identification of an early-growth-response gene encoding a novel putative protein kinase (1992), Mol. Cell. Biol., 12, 4164-4169.
[Clay 1993] Clay, F.J.; McEwen, S.J.; Bertoncello, I.; Wilks, A.F.; Dunn, A.R. Identification and cloning of a protein kinase-encoding mouse gene, Plk, related to the polo gene of Drosophila (1993), Proc. Natl. Acad. Sci. USA, 90, 4882-4886.
[Fode 1994] Fode, C.; Motro, B.; Yousefi, S.; Heffernan, M.; Dennis, J.W. Sak, a murine protein-serine/threonine kinase that is related to the Drosophila polo kinase and involved in cell proliferation (1994), Proc. Natl. Acad. Sci. USA, 91, 6388-6392.
[Chase 2000b] Chase, D.; Golden, A.; Heidecker, G.; Ferris, D.K. Caenorhabditis elegans contains a third polo-like kinase gene (2000), DNA Seq., 11, 327-334.
[Kauselmann 1999] Kauselmann, G.; Weiler, M.; Wulff, P.; Jessberger, S.; Konietzko, U.; Scafidi, J.; Staubli, U.; Bereiter-Hahn, J.; Strebhardt, K.; Kuhl, D. The polo-like protein kinases Fnk and Snk associate with a Ca2+- and integrin-binding protein and are regulated dynamically with synaptic plasticity (1999), EMBO J., 18, 5528-5539.
[Warnke 2004] Warnke, S.; Kemmler, S.; Hames, R.S.; Tsai, H.L.; Hoffmann-Rohrer, U.; Fry, A.M.; Hoffmann, I. Polo-like kinase-2 is required for centriole duplication in mammalian cells (2004), Curr. Biol., 14, 1200-1207.
[Cheng 2003] Cheng, K.Y.; Lowe, E.D.; Sinclair, J.; Nigg, E.A.; Johnson, L.N. The crystal structure of the human polo-like kinase-1 polo box domain and its phospho-peptide complex (2003), EMBO J., 22, 5757-5768.
[Fan 2003] Fan, H.Y.; Tong, C.; Teng, C.B.; Lian, L.; Li, S.W.; Yang, Z.M.; Chen, D.Y.; Schatten, H.; Sun, Q.Y. Characterization of polo-like kinase-1 in rat oocytes and early embryos implies its functional roles in the regulation of meiotic maturation, fertilization, and cleavage (2003), Mol. Reprod. Dev., 65, 318-329.
[Elling 2008a] Elling, R.A.; Fucini, R.V.; Romanowski, M.J. Structures of the wild-type and activated catalytic domains of Brachydanio rerio Polo-like kinase 1 (Plk1): changes in the active-site conformation and interactions with ligands (2008), Acta Crystallogr. Sect. D, 64, 909-918.
[Elling 2008b] Elling, R.A.; Fucini, R.V.; Hanan, E.J.; Barr, K.J.; Zhu, J.; Paulvannan, K.; Yang, W.; Romanowski, M.J. Structure of the Brachydanio rerio Polo-like kinase 1 (Plk1) catalytic domain in complex with an extended inhibitor targeting the adaptive pocket of the enzyme (2008), Acta Crystallogr. Sect. F, 64, 686-691.
[Fucini 2008] Fucini, R.V.; Hanan, E.J.; Romanowski, M.J.; Elling, R.A.; Lew, W.; Barr, K.J.; Zhu, J.; Yoburn, J.C.; Liu, Y.; Fahr, B.T.; Fan, J.; Lu, Y.; Pham, P.; Choong, I.C.; VanderPorten, E.C.; Bui, M.; Purkey, H.E.; Evanchik, M.J.; Yang, W. Design and synthesis of 2-amino-pyrazolopyridines as Polo-like kinase 1 inhibitors (2008), Bioorg. Med. Chem. Lett., 18, 5648-5652.
[Uckun 2010] Uckun, F.M.; Ozer, Z.; Qazi, S.; Tuel-Ahlgren, L.; Mao, C. Polo-like-kinase 1 (PLK1) as a molecular target to overcome SYK-mediated resistance of B-lineage acute lymphoblastic leukaemia cells to oxidative stress (2010), Br. J. Haematol., 148, 714-725.
[Li 2010] Li, Z.; Umeyama, T.; Li, Z.; Wang, C.C. Polo-like kinase guides cytokinesis in Trypanosoma brucei through an indirect means (2010), Eukaryot. Cell, 9, 705-716.
[Long 2010] Long, T.; Cailliau, K.; Beckmann, S.; Browaeys, E.; Trolet, J.; Grevelding, C.G.; Dissous, C. Schistosoma mansoni Polo-like kinase 1: A mitotic kinase with key functions in parasite reproduction (2010), Int. J. Parasitol., 40, 1075-1086.
[Sillibourne 2010] Sillibourne, J.E.; Tack, F.; Vloemans, N.; Boeckx, A.; Thambirajah, S.; Bonnet, P.; Ramaekers, F.C.; Bornens, M.; Grand-Perret, T. Autophosphorylation of polo-like kinase 4 and its role in centriole duplication (2010), Mol. Biol. Cell, 21, 547-561.
[Andrysik 2010] Andrysik, Z.; Bernstein, W.Z.; Deng, L.; Myer, D.L.; Li, Y.Q.; Tischfield, J.A.; Stambrook, P.J.; Bahassi, E.M. The novel mouse Polo-like kinase 5 responds to DNA damage and localizes in the nucleolus (2010), Nucleic Acids Res., 38, 2931-2943.
[Bowers 2013] Bowers, S.; Truong, A.P.; Ye, M.; Aubele, D.L.; Sealy, J.M.; Neitz, R.J.; Hom, R.K.; Chan, W.; Dappen, M.S.; Galemmo, R.A.; Konradi, A.W.; Sham, H.L.; Zhu, Y.L.; Beroza, P.; Tonn, G.; Zhang, H.; Hoffman, J.; Motter, R.; Fauss, D.; Tanaka, P.; Bova, M.P.; Ren, Z.; Tam, D.; Ruslim, L.; Baker, J.; Pandya, D.; Diep, L.; F, F.i. Design and synthesis of highly selective, orally active Polo-like kinase-2 (Plk-2) inhibitors (2013), Bioorg. Med. Chem. Lett., 23, 2743-2749.
[Iacovella 2010] Iacovella, M.G.; Daly, C.N.; Kelly, J.S.; Michielsen, A.J.; Clyne, R.K. Analysis of Polo-like kinase Cdc5 in the meiosis recombination checkpoint (2010), Cell Cycle, 9, 1182-1193.
[Holland 2010] Holland, A.J.; Lan, W.; Niessen, S.; Hoover, H.; Cleveland, D.W. Polo-like kinase 4 kinase activity limits centrosome overduplication by autoregulating its own stability (2010), J. Cell Biol., 188, 191-198.
[Liu 2012] Liu, D.; Davydenko, O.; Lampson, M.A. Polo-like kinase-1 regulates kinetochore-microtubule dynamics and spindle checkpoint silencing (2012), J. Cell Biol., 198, 491-499.
[Yu 2012] Yu, Z.; Liu, Y.; Li, Z. Structure-function relationship of the Polo-like kinase in Trypanosoma brucei (2012), J. Cell Sci., 125, 1519-1530.
[Holland 2012] Holland, A.J.; Fachinetti, D.; Da Cruz, S.; Zhu, Q.; Vitre, B.; Lince-Faria, M.; Chen, D.; Parish, N.; Verma, I.M.; Bettencourt-Dias, M.; Cleveland, D.W. Polo-like kinase 4 controls centriole duplication but does not directly regulate cytokinesis (2012), Mol. Biol. Cell, 23, 1838-1845.
[Xiao 2016] Xiao, D.; Yue, M.; Su, H.; Ren, P.; Jiang, J.; Li, F.; Hu, Y.; Du, H.; Liu, H.; Qing, G. Polo-like kinase-1 regulates Myc stabilization and activates a feedforward circuit promoting tumor cell survival (2016), Mol. Cell, 64, 493-506.
[Boese 2018] Boese, C.J.; Nye, J.; Buster, D.W.; McLamarrah, T.A.; Byrnes, A.E.; Slep, K.C.; Rusan, N.M.; Rogers, G.C. Asterless is a polo-like kinase 4 substrate that both activates and inhibits kinase activity depending on its phosphorylation state (2018), Mol. Biol. Cell, 29, 2874-2886 .